Organism: Bacillus cereus (strain B4264)

Sub-pathway: D-glyceraldehyde 3-phosphate and acetaldehyde from 2-deoxy-alpha-D-ribose 1-phosphate
Step 1 of 2: Phosphopentomutase, gene deoB (BCB4264_A4197), UniProt B7H979, EC 5.4.2.7
  2-deoxy-alpha-D-ribose 1-phosphate = 2-deoxy-D-ribose 5-phosphate [RHEA:27658]
  alpha-D-ribose 1-phosphate = D-ribose 5-phosphate [RHEA:18793]
  Cofactors: Mn(2+)
  Location: Cytoplasm
  Function: Isomerase that catalyzes the conversion of deoxy-ribose 1-phosphate (dRib-1-P) and ribose 1-phosphate (Rib-1-P) to deoxy-ribose 5-phosphate (dRib-5-P) and ribose 5-phosphate (Rib-5-P), respectively.
  Evidence for the pathway: by sequence model
Step 2 of 2: Deoxyribose-phosphate aldolase, gene deoC (BCB4264_A1895), UniProt B7HIT0, EC 4.1.2.4
  2-deoxy-D-ribose 5-phosphate = D-glyceraldehyde 3-phosphate + acetaldehyde [RHEA:12821]
  Location: Cytoplasm
  Function: Catalyzes a reversible aldol reaction between acetaldehyde and D-glyceraldehyde 3-phosphate to generate 2-deoxy-D-ribose 5-phosphate.
  Evidence for the pathway: by sequence model

Pathway: 2-deoxy-D-ribose 1-phosphate degradation (carbohydrate degradation) in Bacillus cereus (strain B4264).
